A compound

[Properties]
Formula: C13H28
Exact mass: 184.2191
Mol weight: 184.36

[Classification]
Lipids > FA  Fatty acyls > FA11 Hydrocarbons

Name of this compound: Tridecane
KEGG compound C13834
Also called: n-Tridecane

[Cross-references]
PubChem: 854079
ChEBI: 35998
LIPIDMAPS: LMFA11000001
KNApSAcK: C00048561
PDB-CCD: TRD[PDBj]
NIKKAJI: J525H
